Pathway: putrescine biosynthesis via agmatine pathway
Organism: Medicago truncatula (Barrel medic) (Medicago tribuloides)

Class: Amine and polyamine biosynthesis

Sub-pathway: N-carbamoylputrescine from agmatine
Step 1 of 1: Agmatine deiminase, gene AIH (MTR_4g112810), UniProt G7JT50, EC 3.5.3.12
  agmatine + H2O => N-carbamoylputrescine + NH4(+) [RHEA:18037]
  Function: Mediates the hydrolysis of agmatine into N-carbamoylputrescine in the arginine decarboxylase (ADC) pathway of putrescine biosynthesis, a basic polyamine.
  Evidence for the pathway: curator inference

Sub-pathway: putrescine from agmatine
Step 1 of 1: Arginase, mitochondrial, gene ARGAH (MTR_4g024960), UniProt G7JFU5, EC 3.5.3.1, 3.5.3.11
  L-arginine + H2O = urea + L-ornithine [RHEA:20569] PMID:32754173
  agmatine + H2O = urea + putrescine [RHEA:13929]
  Cofactors: Mn(2+)
  Location: Mitochondrion
  Evidence for the pathway: by similarity
